Curated chemical-gene interactions, Comparative Toxicogenomics Database
Organism: organism not stated

Interactions in context:
- CYP3A4 protein affects the metabolism of the compound (PMID 15932952)
- the compound binds to and results in decreased activity of HRH1 protein (PMID 10071518, 11134603, 11291777)

Effects on cell and tissue processes:
- the compound results in decreased histamine secretion mediated by immunoglobulin (PMID 11291777)

Compound: Loratadine (MeSH D017336)
